Reaction: H+ + NADPH + O2 + Gibberellin A12 aldehyde <-> H2O + NADP+ + Gibberellin A12 (SABIO-RK)